Reaction: NADPH + Cytochrome c3+ <-> H+ + NADP+ + Cytochrome c2+ (SABIO-RK)

Homo sapiens: [methionine synthase] reductase (EC 1.16.1.8), MTRR (Q9UBK8). Source: Mechanism of coenzyme binding to human methionine synthase reductase revealed through the crystal structure of the FNR-like module and isothermal titration calorimetry (PMID 17892308).
  - NADPH + Cytochrome c3+ => H+ + NADP+ + Cytochrome c2+
  - Cytochrome c3+ + NADPH => H+ + Cytochrome c2+ + NADP+
  - Cytochrome c3+ + NADPH => NADP+ + Cytochrome c2+ + H+; inhibited by Adenosine 2',5'-bisphosphate